WEHI-842
Type: synthetic organic

Targets:
- Plasmodium falciparum plasmepsin V (inhibitor, inhibition; pIC50 9.7; plasmodium falciparum; PMID 26214367)
- Plasmodium falciparum plasmepsin V (pEC50 7.4; plasmodium falciparum nf54; Giemsa-stained blood film counts: no stage II-V gametocytes were observed; PMID 31851913)
- Plasmodium falciparum plasmepsin V (plasmodium falciparum nf54; Oocyst count: WEHI-842 demonstrates a dose-dependent inhibitory effect on transmission fitness; PMID 31851913)
- Plasmodium falciparum plasmepsin V [PMV] (pEC50 6.4; plasmodium falciparum 3d7; PMID 26214367)